Exchange in Escherichia coli UMN026
Subsystem of iECUMN_1333, a genome-scale metabolic model of Escherichia coli UMN026. It holds 5 reactions and 6 genes.

- 2 Reduced glutathione + Hydrogen peroxide => Oxidized glutathione + 2 H2O in the cytosol. Glutathione peridoxase (EC 1.11.1.9), encoded by btuE.
- O-Acetyl-L-serine + Thiosulfate => Acetate + S-Sulfo-L-cysteine in the cytosol. O-acetyl-L-serine sulfhydrylase (EC 2.5.1.47), encoded by cysM.
- Agmatine [periplasm] + Putrescine [cytosol] <=> Agmatine [cytosol] + Putrescine [periplasm]. Agmatine/putrescine antiporter (periplasm), encoded by pheP.
- 2 GTP => Cyclic diguanosine monophosphate + 2 Diphosphate in the cytosol. Diguanylate cyclase, encoded by lsrD or lsrC.
- 2-Hydroxyhepta-2-4-dienedioate <=> 2-Oxohept-3-ene-1,7-dioate in the cytosol. 2-hydroxyhepta-2,4-diene-1,7-dioate isomerase, encoded by hpaG.

Genes: btuE, cysM, pheP, lsrD, lsrC, hpaG